The Parasitophorous Vacuole Membrane Protein (Pfs16) Family (TC 9.B.451)
============================================================

Transporter Classification Database family. Class 9: Incompletely Characterized Transport Systems; subclass 9.B: Putative transport proteins. 3 transport systems.

9.B.451.1.1  Pfs16 protein of 157 aas and 2 TMSs, one N-terminal and one near the C-terminus of the protein. It promotes malaria transmission by silencing mosquito immunity (Ramelow et al. 2023).
  Example: Pfs16 of Plasmodium falciparum
  Protein: Pfs16 (P17503) - Parasitophorous vacuole membrane protein S16 - Plasmodium falciparum (isolate NF54) - 2 TMS - Parasitophorous vacuole membrane / Single-pass type I membrane protein

9.B.451.1.2  Uncharacterized protein of 141 aas and 2 TMSs, N- and C-terminal.
  Example: UP of Plasmodium fragile
  Protein: XP_012335038.1 - uncharacterized protein AK88_01980 - Plasmodium fragile - 2 TMS

9.B.451.1.3  Sexual stage antigen s16 of 130 aas and 2 TMSs.
  Example: s16 of Plasmodium gonderi
  Protein: XP_028541831.1 - sexual stage antigen s16 - Plasmodium gonderi - 2 TMS